Module M39: D-amino acid catabolic process
Pseudomonas aeruginosa PAO1, Abasy Atlas

Enriched processes: D-amino acid catabolic process (GO:0019478, q = 2.1e-02)
Method: natural decomposition of the regulatory network into locally independent modules

Genes:
- PA5082
- PA5083
- PA5085
- dadA2: oxidoreductase
